class II (cobalamin-dependent) ribonucleotide-diphosphate reductase subunit, NrdJb NrdJb (changed from hypothetical protein); class II (cobalamin-dependent) ribonucleotide-diphosphate reductase subunit, NrdJb (nrdJb, PA5496)

Organism: Pseudomonas aeruginosa PAO1
Location: Cytoplasmic
Specific function: ribonucleoside-diphosphate reductase activity, thioredoxin disulfide as acceptor